Organism: Pseudomonas aeruginosa PAO1
Location: Unknown
General function: 7,8-dihydroneopterin 3'-triphosphate biosynthetic process
Specific function: GTP cyclohydrolase activity, GTP cyclohydrolase I activity

## Gene Ontology
Function: GTP cyclohydrolase activity; GTP cyclohydrolase I activity
Process: 7,8-dihydroneopterin 3'-triphosphate biosynthetic process

Protein: hypothetical protein (PA5539)